Reaction: tRNA(Asp) (MNXM1091270) + D-aspartate (MNXM1364496) = D-aspartyl-tRNA(Asp) (MNXM1563307) + H2O (WATER)
Not balanced or not checked.

The same reaction in each source database:
- Rhea: D-aspartyl-tRNA(Asp) + H2O = tRNA(Asp) + D-aspartate + H(+)

Names: D-aminoacyl-tRNA deacylase
EC numbers: 3.1.1.96 (D-aminoacyl-tRNA deacylase)
Source identifiers: Rhea 69795
MetaNetX MNXR201331
